Pathway figure: Delirium with delayed diagnosis of hereditary coproporphyria
Paper: Delirium with delayed diagnosis of hereditary coproporphyria. Seyma Eroglu, et al. Clin Case Rep. 2022 Jun;10(6):e05937. PMC9163461, F2

Caption: Pathway of heme biosynthesis. The eight steps of heme synthesis are shown below, and each number represents the enzyme that catalyzes each step. Defects in steps 2, 3, 6, and 7 cause acute porphyria; step 2 representing ALA dehydratase and its deficiency of ALA dehydratase deficiency porphyria, step 3 representing porphobilinogen deaminase and its deficiency of acute intermittent porphyria, step 6 representing coproporphyrinogen oxidase and its deficiency of hereditary coproporphyria, and step 7 representing protoporphyrinogen oxidase and its deficiency of variegate porphyria. This figure is created with BioRender.com
